Penicillin G biosynthesis in Amycolatopsis lactamdurans (Nocardia lactamdurans)

Class: Antibiotic biosynthesis

Sub-pathway: penicillin G from L-alpha-aminoadipate and L-cysteine and L-valine
Step 1 of 3: N-(5-amino-5-carboxypentanoyl)-L-cysteinyl-D-valine synthase, gene pcbAB, UniProt P27743, EC 6.3.2.26
  L-2-aminoadipate + L-valine + L-cysteine + 3 ATP + H2O = N-[(5S)-5-amino-5-carboxypentanoyl]-L-cysteinyl-D-valine + 3 AMP + 3 diphosphate + 3 H(+) [RHEA:23196]
  Cofactors: pantetheine 4'-phosphate
Step 2 of 3: Isopenicillin N synthase, gene pcbC, UniProt P27744, EC 1.21.3.1
  N-[(5S)-5-amino-5-carboxypentanoyl]-L-cysteinyl-D-valine + O2 = isopenicillin N + 2 H2O [RHEA:22428]
  Cofactors: Fe cation, L-ascorbate
